Subunit: VAV2
Organism: Homo sapiens

Complexes listed under this subunit:
1. VAV2, ARAP3 [PDB; PDB:2lnw]
2. VAV2 x3, TXNIP x3 [PDB; PDB:4roj]